Reaction: 1 Acyl sn glycerol hexadecanoate (MNXM1091641) [side 1] = 1 Acyl sn glycerol hexadecanoate (MNXM1091641) [side 2]
Mass and charge balanced. Transport between compartments.
Compounds:
- 1 Acyl sn glycerol hexadecanoate (MNXM1091641; biggM:1ag160)

The same reaction in each source database:
- BiGG: 1 Acyl sn glycerol  hexadecanoate [model boundary] = 1 Acyl sn glycerol  hexadecanoate [extracellular]

Names: 1 Acyl sn glycerol hexadecanoate exchange

Source identifiers: BiGG EX_1ag160_e
MetaNetX MNXR156309
